Target: CELA1
Organism: Homo sapiens
Identifier: Q9UNI1
Protein name: Chymotrypsin-like elastase family member 1

Regulation collected from pathway and interaction resources:
- FOXP3 (Forkhead box protein P3) regulates transcription of CELA1 [HTRIdb; PMID 20554955]
- Transcription factors without a cited paper, each induces transcription of CELA1: PDX1 [TFactS]
- Binding partners, no direction known: A2M [HINT, HPRD; PMID 6153632, 6191979, 80233]; LPA [HINT, HPRD; PMID 8864963, 9111002]; PI3 [HINT, HPRD, SPIKE; PMID 1627147, 8794736]; SERPINA1 [HPRD, SPIKE; PMID 1079736, 6153632, 6191979, 16321984]

Intercellular roles and location: ecm, ecm regulator, receptor, secreted